gpsB to ypsC operon
Bacillus subtilis 168, SubtiWiki

Genes in order:
1. gpsB (BSU_22180): cell division adaptor protein, member of the divisome
2. rnpB (BSU_misc_RNA_35): RNA component of ribonuclease P (RNase P) (catalytic subunit, ribozyme)
3. ypsC (BSU_22170): 23S rRNA methyltransferase
